# PTH signalling
Organism: Mus musculus
Source: CellChatDB v2

Ligand -> receptor pairs (+ joins subunits):
Pth -> Pth1r (secreted signaling; KEGG: mmu04080)
Pth -> Pth2r (secreted signaling; KEGG: mmu04080)
Pth2 -> Pth1r (secreted signaling; KEGG: mmu04080)
Pth2 -> Pth2r (secreted signaling; KEGG: mmu04080)
Pthlh -> Pth1r (secreted signaling; PMID 29577935)

Ligand-side genes: Pth (Parathyroid hormone); Pth2 (Tuberoinfundibular peptide of 39 residues); Pthlh (Parathyroid hormone-related protein)
Receptor genes: Pth1r (Parathyroid hormone/parathyroid hormone-related peptide receptor); Pth2r (Parathyroid hormone 2 receptor)